Arsenic (part 8 of 41)
Homo sapiens, Comparative Toxicogenomics Database, MeSH D001151

- SB 203580 inhibits the reaction [[sodium arsenite results in increased abundance of Arsenic] which results in decreased expression of CDH1 protein] (PMID 33396024)
- SNAI1 protein affects the reaction [[sodium arsenite results in increased abundance of Arsenic] which results in decreased expression of CDH1 mRNA] (PMID 33396024)
- SNAI1 protein affects the reaction [[sodium arsenite results in increased abundance of Arsenic] which results in decreased expression of CDH1 protein] (PMID 33396024)
- [sodium arsenite results in increased abundance of Arsenic] promotes the reaction [2,2',4,4'-tetrabromodiphenyl ether results in decreased expression of CDH1 mRNA] (PMID 39922519)
- [sodium arsenite results in increased abundance of Arsenic] which results in decreased expression of CDH1 mRNA (PMID 33396024, 39818140, 39922519)
- [sodium arsenite results in increased abundance of Arsenic] which results in decreased expression of CDH1 protein (PMID 32645460, 33396024, 39818140)
- stattic inhibits the reaction [CXCL8 protein promotes the reaction [[sodium arsenite results in increased abundance of Arsenic] which results in decreased expression of CDH1 mRNA]] (PMID 33396024)
- stattic inhibits the reaction [[sodium arsenite results in increased abundance of Arsenic] which results in decreased expression of CDH1 mRNA] (PMID 33396024)
- stattic inhibits the reaction [[sodium arsenite results in increased abundance of Arsenic] which results in decreased expression of CDH1 protein] (PMID 33396024)
- U 0126 inhibits the reaction [CXCL8 protein promotes the reaction [[sodium arsenite results in increased abundance of Arsenic] which results in decreased expression of CDH1 mRNA]] (PMID 33396024)
- U 0126 inhibits the reaction [CXCL8 protein promotes the reaction [[sodium arsenite results in increased abundance of Arsenic] which results in decreased expression of CDH1 protein]] (PMID 33396024)
- U 0126 inhibits the reaction [[sodium arsenite results in increased abundance of Arsenic] which results in decreased expression of CDH1 mRNA] (PMID 33396024)
- U 0126 inhibits the reaction [[sodium arsenite results in increased abundance of Arsenic] which results in decreased expression of CDH1 protein] (PMID 33396024)
- 2-(4-morpholinyl)-8-phenyl-4H-1-benzopyran-4-one inhibits the reaction [[sodium arsenite results in increased abundance of Arsenic] which results in increased expression of CDH2 mRNA] (PMID 39818140)
- 2-(4-morpholinyl)-8-phenyl-4H-1-benzopyran-4-one inhibits the reaction [[sodium arsenite results in increased abundance of Arsenic] which results in increased expression of CDH2 protein] (PMID 39818140)
- HTRA1 protein inhibits the reaction [Arsenic results in increased expression of CDH2 protein] (PMID 36861143)
- [sodium arsenite results in increased abundance of Arsenic] which results in increased expression of CDH2 mRNA (PMID 39818140)
- [sodium arsenite results in increased abundance of Arsenic] which results in increased expression of CDH2 protein (PMID 39818140)
- [[sodium arsenite results in increased abundance of Arsenic] co-treated with [manganese chloride results in increased abundance of Manganese]] results in decreased expression of CDH24 mRNA (PMID 39836092)
- Silybin inhibits the reaction [Arsenic results in increased expression of CDK1 protein] (PMID 25868784)
- [[sodium arsenite results in increased abundance of Arsenic] co-treated with [manganese chloride results in increased abundance of Manganese]] results in decreased expression of CDK10 mRNA (PMID 39836092)
- [sodium arsenite results in increased abundance of Arsenic] which results in decreased expression of CDK10 mRNA (PMID 39836092)
- [sodium arsenite results in increased abundance of Arsenic] which results in increased expression of CDK11B mRNA (PMID 39836092)
- [sodium arsenate results in increased abundance of Arsenic] which results in increased expression of CDK18 mRNA (PMID 32525701)
- [Silybin co-treated with Arsenic] results in decreased expression of CDK2 protein (PMID 25868784)
- [[sodium arsenite results in increased abundance of Arsenic] co-treated with [manganese chloride results in increased abundance of Manganese]] results in decreased expression of CDK2 mRNA (PMID 39836092)
- [sodium arsenite results in increased abundance of Arsenic] which results in decreased expression of CDK2 mRNA (PMID 39836092)
- [[sodium arsenite results in increased abundance of Arsenic] co-treated with [manganese chloride results in increased abundance of Manganese]] results in decreased expression of CDK2AP2 mRNA (PMID 39836092)
- [Silybin co-treated with Arsenic] results in decreased expression of CDK4 protein (PMID 25868784)
- [sodium arsenite results in increased abundance of Arsenic] which results in decreased expression of CDK5 mRNA (PMID 39836092)
- [[sodium arsenite results in increased abundance of Arsenic] co-treated with [manganese chloride results in increased abundance of Manganese]] results in decreased expression of CDK5RAP3 mRNA (PMID 39836092)
- [sodium arsenite results in increased abundance of Arsenic] which results in decreased expression of CDK5RAP3 mRNA (PMID 39836092)
- [Silybin co-treated with Arsenic] results in decreased expression of CDK6 protein (PMID 25868784)
- [[sodium arsenite results in increased abundance of Arsenic] co-treated with [manganese chloride results in increased abundance of Manganese]] results in increased expression of CDK6 mRNA (PMID 39836092)
- [sodium arsenite results in increased abundance of Arsenic] which results in increased expression of CDK6 mRNA (PMID 39836092)
- Arsenic promotes the reaction [ERCC2 protein binds to and results in decreased activity of CDK7 protein] (PMID 24473091)
- [[sodium arsenite results in increased abundance of Arsenic] co-treated with [manganese chloride results in increased abundance of Manganese]] results in decreased expression of CDKAL1 mRNA (PMID 39836092)
- [[sodium arsenite results in increased abundance of Arsenic] co-treated with [manganese chloride results in increased abundance of Manganese]] results in increased expression of CDKL5 mRNA (PMID 39836092)
- [sodium arsenite results in increased abundance of Arsenic] which results in increased expression of CDKL5 mRNA (PMID 39836092)
- Calcitriol inhibits the reaction [[sodium arsenite results in increased abundance of Arsenic] which results in decreased expression of CDKN1A mRNA] (PMID 36504884)
- Calcitriol inhibits the reaction [[sodium arsenite results in increased abundance of Arsenic] which results in decreased expression of CDKN1A protein] (PMID 36504884)
- [Silybin co-treated with Arsenic] results in increased expression of CDKN1A protein (PMID 25868784)
- [sodium arsenite results in increased abundance of Arsenic] which results in decreased expression of CDKN1A mRNA (PMID 36504884)
- [sodium arsenite results in increased abundance of Arsenic] which results in decreased expression of CDKN1A protein (PMID 36504884)
- UCA1 mRNA promotes the reaction [Arsenic results in increased expression of CDKN1A mRNA] (PMID 29248574)
- [Silybin co-treated with Arsenic] results in increased expression of CDKN1B protein (PMID 25868784)
- [sodium arsenite results in increased abundance of Arsenic] which results in decreased expression of CDKN1B mRNA (PMID 39836092)
- [sodium arsenate results in increased abundance of Arsenic] which results in decreased expression of CDKN2B mRNA (PMID 32525701)
- [[sodium arsenite results in increased abundance of Arsenic] co-treated with [manganese chloride results in increased abundance of Manganese]] results in decreased expression of CDKN2C mRNA (PMID 39836092)
- [sodium arsenite results in increased abundance of Arsenic] which results in decreased expression of CDKN2C mRNA (PMID 39836092)
- [[sodium arsenite results in increased abundance of Arsenic] co-treated with [manganese chloride results in increased abundance of Manganese]] results in decreased expression of CDON mRNA (PMID 39836092)
- [sodium arsenite results in increased abundance of Arsenic] which results in decreased expression of CDON mRNA (PMID 39836092)
- [sodium arsenate results in increased abundance of Arsenic] which results in increased expression of CDR2 mRNA (PMID 32525701)
- [sodium arsenate results in increased abundance of Arsenic] which results in increased expression of CDR2L mRNA (PMID 32525701)
- [sodium arsenate results in increased abundance of Arsenic] which results in decreased expression of CDSN mRNA (PMID 32525701)
- [sodium arsenite results in increased abundance of Arsenic] which results in increased expression of CDT1 mRNA (PMID 39836092)
- [sodium arsenite results in increased abundance of Arsenic] which results in decreased expression of CDYL mRNA (PMID 39836092)
- [Arsenic results in increased abundance of Cacodylic Acid] which affects the expression of CEACAM6 mRNA (PMID 28793237)
- Arsenic inhibits the reaction [CEBPA protein binds to PPARG protein] (PMID 23108036)
- [sodium arsenate results in increased abundance of Arsenic] which results in decreased expression of CEBPA mRNA (PMID 32525701)
- [sodium arsenate results in increased abundance of Arsenic] which results in decreased expression of CEBPA-DT mRNA (PMID 32525701)
- Arsenic inhibits the reaction [CEBPB protein binds to PPARG protein] (PMID 23108036)
- [arsenic trichloride results in increased abundance of Arsenic] promotes the reaction [HIF1A protein binds to CEBPB gene] (PMID 35625704)
- [arsenic trichloride results in increased abundance of Arsenic] promotes the reaction [NFE2L2 protein binds to CEBPB gene] (PMID 35625704)
- [arsenic trichloride results in increased abundance of Arsenic] which results in increased expression of CEBPB mRNA (PMID 35625704)
- [arsenic trichloride results in increased abundance of Arsenic] which results in increased expression of CEBPB protein (PMID 35625704)
- [[sodium arsenite results in increased abundance of Arsenic] co-treated with [manganese chloride results in increased abundance of Manganese]] results in increased expression of CEBPB mRNA (PMID 39836092)
- [sodium arsenite results in increased abundance of Arsenic] which results in increased expression of CEBPB mRNA (PMID 39836092)
- [sodium arsenate results in increased abundance of Arsenic] which results in increased expression of CELF1 mRNA (PMID 32525701)
- [sodium arsenate results in increased abundance of Arsenic] which results in decreased expression of CEMIP mRNA (PMID 32525701)
- [[sodium arsenite results in increased abundance of Arsenic] co-treated with [manganese chloride results in increased abundance of Manganese]] results in decreased expression of CENATAC mRNA (PMID 39836092)
- [sodium arsenite results in increased abundance of Arsenic] which results in decreased expression of CENATAC mRNA (PMID 39836092)
- [sodium arsenite results in increased abundance of Arsenic] which results in decreased expression of CENPC mRNA (PMID 39836092)
- [[sodium arsenite results in increased abundance of Arsenic] co-treated with [manganese chloride results in increased abundance of Manganese]] results in decreased expression of CENPF mRNA (PMID 39836092)
- [sodium arsenite results in increased abundance of Arsenic] which results in decreased expression of CENPF mRNA (PMID 39836092)
- [sodium arsenite results in increased abundance of Arsenic] which results in decreased expression of CENPK mRNA (PMID 39836092)
- [sodium arsenate results in increased abundance of Arsenic] which results in decreased expression of CENPM mRNA (PMID 32525701)
- [[sodium arsenite results in increased abundance of Arsenic] co-treated with [manganese chloride results in increased abundance of Manganese]] results in decreased expression of CENPM mRNA (PMID 39836092)
- [[sodium arsenite results in increased abundance of Arsenic] co-treated with [manganese chloride results in increased abundance of Manganese]] results in decreased expression of CEP135 mRNA (PMID 39836092)
- [sodium arsenite results in increased abundance of Arsenic] which results in decreased expression of CEP135 mRNA (PMID 39836092)
- [[sodium arsenite results in increased abundance of Arsenic] co-treated with [manganese chloride results in increased abundance of Manganese]] results in decreased expression of CEP19 mRNA (PMID 39836092)
- [sodium arsenite results in increased abundance of Arsenic] which results in decreased expression of CEP192 mRNA (PMID 39836092)
- [sodium arsenite results in increased abundance of Arsenic] which results in increased expression of CEP20 mRNA (PMID 39836092)
- [sodium arsenite results in increased abundance of Arsenic] which results in decreased expression of CEP250 mRNA (PMID 39836092)
- [[sodium arsenite results in increased abundance of Arsenic] co-treated with [manganese chloride results in increased abundance of Manganese]] results in decreased expression of CEP44 mRNA (PMID 39836092)
- [sodium arsenite results in increased abundance of Arsenic] which results in decreased expression of CEP44 mRNA (PMID 39836092)
- [[sodium arsenite results in increased abundance of Arsenic] co-treated with [manganese chloride results in increased abundance of Manganese]] results in decreased expression of CEP63 mRNA (PMID 39836092)
- [sodium arsenite results in increased abundance of Arsenic] which results in decreased expression of CEP63 mRNA (PMID 39836092)
- [[sodium arsenite results in increased abundance of Arsenic] co-treated with [manganese chloride results in increased abundance of Manganese]] results in decreased expression of CEP70 mRNA (PMID 39836092)
- [[sodium arsenite results in increased abundance of Arsenic] co-treated with [manganese chloride results in increased abundance of Manganese]] results in decreased expression of CEP78 mRNA (PMID 39836092)
- [sodium arsenite results in increased abundance of Arsenic] which results in decreased expression of CEP78 mRNA (PMID 39836092)
- [sodium arsenite results in increased abundance of Arsenic] which results in decreased expression of CEP85 mRNA (PMID 39836092)
- [sodium arsenite results in increased abundance of Arsenic] which results in decreased expression of CERK mRNA (PMID 39836092)
- [[sodium arsenite results in increased abundance of Arsenic] co-treated with [manganese chloride results in increased abundance of Manganese]] results in increased expression of CERS2 mRNA (PMID 39836092)
- [sodium arsenite results in increased abundance of Arsenic] which results in increased expression of CERS2 mRNA (PMID 39836092)
- [[sodium arsenite results in increased abundance of Arsenic] co-treated with [manganese chloride results in increased abundance of Manganese]] results in increased expression of CERS6 mRNA (PMID 39836092)
- [sodium arsenite results in increased abundance of Arsenic] which results in increased expression of CERS6 mRNA (PMID 39836092)
- [[sodium arsenite results in increased abundance of Arsenic] co-treated with [manganese chloride results in increased abundance of Manganese]] results in decreased expression of CERT1 mRNA (PMID 39836092)
- [sodium arsenate results in increased abundance of Arsenic] which results in decreased expression of CES4A mRNA (PMID 32525701)
- [sodium arsenate results in increased abundance of Arsenic] which results in decreased expression of CFAP300 mRNA (PMID 32525701)
- [sodium arsenite results in increased abundance of Arsenic] which results in increased expression of CFAP36 mRNA (PMID 39836092)
- [sodium arsenate results in increased abundance of Arsenic] which results in decreased expression of CFB mRNA (PMID 32525701)
- [sodium arsenate results in increased abundance of Arsenic] which results in increased expression of CGGBP1 mRNA (PMID 32525701)
- [sodium arsenate results in increased abundance of Arsenic] which results in decreased expression of CGN mRNA (PMID 32525701)
- [[sodium arsenite results in increased abundance of Arsenic] co-treated with [manganese chloride results in increased abundance of Manganese]] results in increased expression of CHAC1 mRNA (PMID 39836092)
- [sodium arsenite results in increased abundance of Arsenic] which results in increased expression of CHAC1 mRNA (PMID 39836092)
- [[sodium arsenite results in increased abundance of Arsenic] co-treated with [manganese chloride results in increased abundance of Manganese]] results in decreased expression of CHAF1A mRNA (PMID 39836092)
- [sodium arsenite results in increased abundance of Arsenic] which results in increased expression of CHCHD2 mRNA (PMID 39836092)
- [sodium arsenate results in increased abundance of Arsenic] which results in increased expression of CHCHD3 mRNA (PMID 32525701)
- [sodium arsenite results in increased abundance of Arsenic] which results in increased expression of CHCHD3 mRNA (PMID 39836092)
- [sodium arsenite results in increased abundance of Arsenic] which results in increased expression of CHCHD7 mRNA (PMID 39836092)
- [[sodium arsenite results in increased abundance of Arsenic] co-treated with [manganese chloride results in increased abundance of Manganese]] results in decreased expression of CHD3 mRNA (PMID 39836092)
- [sodium arsenite results in increased abundance of Arsenic] which results in decreased expression of CHD3 mRNA (PMID 39836092)
- CHDH protein affects the metabolism of Arsenic (PMID 18682255)
- [sodium arsenite results in increased abundance of Arsenic] which results in decreased phosphorylation of CHEK2 protein (PMID 35513056)
- [UNG protein affects the susceptibility to Arsenic] which affects the phosphorylation of CHEK2 protein (PMID 34998823)
- [sodium arsenite results in increased abundance of Arsenic] which results in decreased expression of CHFR mRNA (PMID 39836092)
- [[sodium arsenite results in increased abundance of Arsenic] co-treated with [manganese chloride results in increased abundance of Manganese]] results in increased expression of CHID1 mRNA (PMID 39836092)
- [sodium arsenite results in increased abundance of Arsenic] which results in increased expression of CHID1 mRNA (PMID 39836092)
- [sodium arsenite results in increased abundance of Arsenic] which results in decreased expression of CHKB mRNA (PMID 39836092)
- [sodium arsenite results in increased abundance of Arsenic] which results in increased expression of CHMP1B mRNA (PMID 39836092)
- [[sodium arsenite results in increased abundance of Arsenic] co-treated with [manganese chloride results in increased abundance of Manganese]] results in increased expression of CHMP2B mRNA (PMID 39836092)
- [sodium arsenite results in increased abundance of Arsenic] which results in increased expression of CHMP2B mRNA (PMID 39836092)
- [sodium arsenite results in increased abundance of Arsenic] which results in increased expression of CHMP5 mRNA (PMID 39836092)
- [sodium arsenite results in increased abundance of Arsenic] which results in decreased expression of CHN1 mRNA (PMID 39836092)
- [sodium arsenate results in increased abundance of Arsenic] which results in increased expression of CHORDC1 mRNA (PMID 32525701)
- [[sodium arsenite results in increased abundance of Arsenic] co-treated with [manganese chloride results in increased abundance of Manganese]] results in increased expression of CHORDC1 mRNA (PMID 39836092)
- [sodium arsenite results in increased abundance of Arsenic] which results in increased expression of CHORDC1 mRNA (PMID 39836092)
- [sodium arsenite results in increased abundance of Arsenic] which results in decreased expression of CHRDL1 mRNA (PMID 39836092)
- [[sodium arsenite results in increased abundance of Arsenic] co-treated with [manganese chloride results in increased abundance of Manganese]] results in decreased expression of CHST1 mRNA (PMID 39836092)
- [sodium arsenite results in increased abundance of Arsenic] which results in increased expression of CHST12 mRNA (PMID 39836092)
- [[sodium arsenite results in increased abundance of Arsenic] co-treated with [manganese chloride results in increased abundance of Manganese]] results in increased expression of CHST15 mRNA (PMID 39836092)
- [sodium arsenite results in increased abundance of Arsenic] which results in increased expression of CHST15 mRNA (PMID 39836092)
- [[sodium arsenite results in increased abundance of Arsenic] co-treated with [manganese chloride results in increased abundance of Manganese]] results in decreased expression of CHTF8 mRNA (PMID 39836092)
- [sodium arsenite results in increased abundance of Arsenic] which results in decreased expression of CHTF8 mRNA (PMID 39836092)
- [[sodium arsenite results in increased abundance of Arsenic] co-treated with [manganese chloride results in increased abundance of Manganese]] results in increased expression of CHUK mRNA (PMID 39836092)
- [sodium arsenite results in increased abundance of Arsenic] which results in increased expression of CHUK mRNA (PMID 39836092)
- [[sodium arsenite results in increased abundance of Arsenic] co-treated with [manganese chloride results in increased abundance of Manganese]] results in increased expression of CIAO2A mRNA (PMID 39836092)
- [sodium arsenite results in increased abundance of Arsenic] which results in increased expression of CIAO2A mRNA (PMID 39836092)
- [sodium arsenite results in increased abundance of Arsenic] which results in increased expression of CIAO2B mRNA (PMID 39836092)
- [[sodium arsenite results in increased abundance of Arsenic] co-treated with [manganese chloride results in increased abundance of Manganese]] results in increased expression of CIBAR1 mRNA (PMID 39836092)
- [sodium arsenite results in increased abundance of Arsenic] which results in increased expression of CIBAR1 mRNA (PMID 39836092)
- [Arsenic co-treated with Fluorides] results in decreased expression of CIDEA mRNA (PMID 19962721)
- [Arsenic co-treated with Fluorides] results in decreased expression of CIDEB mRNA (PMID 19962721)
- [[sodium arsenite results in increased abundance of Arsenic] co-treated with [manganese chloride results in increased abundance of Manganese]] results in increased expression of CILK1 mRNA (PMID 39836092)
- [sodium arsenite results in increased abundance of Arsenic] which results in increased expression of CILK1 mRNA (PMID 39836092)
- [[sodium arsenite results in increased abundance of Arsenic] co-treated with [manganese chloride results in increased abundance of Manganese]] results in increased expression of CINP mRNA (PMID 39836092)
- [[sodium arsenite results in increased abundance of Arsenic] co-treated with [manganese chloride results in increased abundance of Manganese]] results in decreased expression of CIRBP mRNA (PMID 39836092)
- [sodium arsenite results in increased abundance of Arsenic] which results in decreased expression of CIRBP mRNA (PMID 39836092)
- [[sodium arsenite results in increased abundance of Arsenic] co-treated with [manganese chloride results in increased abundance of Manganese]] results in increased expression of CISD3 mRNA (PMID 39836092)
- [sodium arsenite results in increased abundance of Arsenic] which results in increased expression of CISD3 mRNA (PMID 39836092)
- [[sodium arsenite results in increased abundance of Arsenic] co-treated with [manganese chloride results in increased abundance of Manganese]] results in decreased expression of CITED2 mRNA (PMID 39836092)
- [sodium arsenite results in increased abundance of Arsenic] which results in decreased expression of CITED2 mRNA (PMID 39836092)
- [sodium arsenite results in increased abundance of Arsenic] which results in increased expression of CKB mRNA (PMID 39836092)
- [[sodium arsenite results in increased abundance of Arsenic] co-treated with [manganese chloride results in increased abundance of Manganese]] results in increased expression of CKMT1A mRNA (PMID 39836092)
- [sodium arsenate results in increased abundance of Arsenic] which results in increased expression of CKS2 mRNA (PMID 32525701)
- [sodium arsenate results in increased abundance of Arsenic] which results in decreased expression of CLBA1 mRNA (PMID 32525701)
- [sodium arsenate results in increased abundance of Arsenic] which results in increased expression of CLCF1 mRNA (PMID 32525701)
- [[sodium arsenite results in increased abundance of Arsenic] co-treated with [manganese chloride results in increased abundance of Manganese]] results in increased expression of CLCF1 mRNA (PMID 39836092)
- [sodium arsenite results in increased abundance of Arsenic] which results in increased expression of CLCF1 mRNA (PMID 39836092)
- [[sodium arsenite results in increased abundance of Arsenic] co-treated with [manganese chloride results in increased abundance of Manganese]] results in decreased expression of CLCN6 mRNA (PMID 39836092)
- [sodium arsenite results in increased abundance of Arsenic] which results in decreased expression of CLCN6 mRNA (PMID 39836092)
- ferulic acid inhibits the reaction [[sodium arsenite results in increased abundance of Arsenic] which results in decreased expression of CLDN1 protein] (PMID 38881217)
- [sodium arsenate results in increased abundance of Arsenic] which results in decreased expression of CLDN1 mRNA (PMID 32525701)
- [sodium arsenite results in increased abundance of Arsenic] which results in decreased expression of CLDN1 protein (PMID 38881217)
- [sodium arsenite results in increased abundance of Arsenic] which results in decreased expression of CLDN11 mRNA (PMID 39836092)
- [[sodium arsenite results in increased abundance of Arsenic] co-treated with [manganese chloride results in increased abundance of Manganese]] results in increased expression of CLDN12 mRNA (PMID 39836092)
- [sodium arsenite results in increased abundance of Arsenic] which results in increased expression of CLDN12 mRNA (PMID 39836092)
- [sodium arsenate results in increased abundance of Arsenic] which results in decreased expression of CLDN23 mRNA (PMID 32525701)
- [[sodium arsenite results in increased abundance of Arsenic] co-treated with [manganese chloride results in increased abundance of Manganese]] results in decreased expression of CLGN mRNA (PMID 39836092)
- [[sodium arsenite results in increased abundance of Arsenic] co-treated with [manganese chloride results in increased abundance of Manganese]] results in decreased expression of CLIP2 mRNA (PMID 39836092)
- [sodium arsenite results in increased abundance of Arsenic] which results in increased expression of CLIP3 mRNA (PMID 39836092)
- [[sodium arsenite results in increased abundance of Arsenic] co-treated with [manganese chloride results in increased abundance of Manganese]] results in increased expression of CLIP4 mRNA (PMID 39836092)
- [sodium arsenite results in increased abundance of Arsenic] which results in increased expression of CLIP4 mRNA (PMID 39836092)
- [[sodium arsenite results in increased abundance of Arsenic] co-treated with [manganese chloride results in increased abundance of Manganese]] results in increased expression of CLMP mRNA (PMID 39836092)
- [sodium arsenite results in increased abundance of Arsenic] which results in increased expression of CLMP mRNA (PMID 39836092)
- [[sodium arsenite results in increased abundance of Arsenic] co-treated with [manganese chloride results in increased abundance of Manganese]] results in decreased expression of CLN5 mRNA (PMID 39836092)
- [sodium arsenite results in increased abundance of Arsenic] which results in decreased expression of CLN5 mRNA (PMID 39836092)
- [[sodium arsenite results in increased abundance of Arsenic] co-treated with [manganese chloride results in increased abundance of Manganese]] results in increased expression of CLN8 mRNA (PMID 39836092)
- [sodium arsenite results in increased abundance of Arsenic] which results in increased expression of CLN8 mRNA (PMID 39836092)
- [[sodium arsenite results in increased abundance of Arsenic] co-treated with [manganese chloride results in increased abundance of Manganese]] results in increased expression of CLPP mRNA (PMID 39836092)
- [sodium arsenite results in increased abundance of Arsenic] which results in increased expression of CLPP mRNA (PMID 39836092)
- [[sodium arsenite results in increased abundance of Arsenic] co-treated with [manganese chloride results in increased abundance of Manganese]] results in increased expression of CLPTM1 mRNA (PMID 39836092)
- [sodium arsenite results in increased abundance of Arsenic] which results in increased expression of CLPTM1 mRNA (PMID 39836092)
- [[sodium arsenite results in increased abundance of Arsenic] co-treated with [manganese chloride results in increased abundance of Manganese]] results in decreased expression of CLSTN1 mRNA (PMID 39836092)
- [sodium arsenite results in increased abundance of Arsenic] which results in decreased expression of CLSTN1 mRNA (PMID 39836092)
- [[sodium arsenite results in increased abundance of Arsenic] co-treated with [manganese chloride results in increased abundance of Manganese]] results in decreased expression of CLSTN3 mRNA (PMID 39836092)
- [sodium arsenite results in increased abundance of Arsenic] which results in decreased expression of CLSTN3 mRNA (PMID 39836092)
- [[sodium arsenite results in increased abundance of Arsenic] co-treated with [manganese chloride results in increased abundance of Manganese]] results in increased expression of CLTB mRNA (PMID 39836092)
- [sodium arsenite results in increased abundance of Arsenic] which results in increased expression of CLTB mRNA (PMID 39836092)
- [sodium arsenite results in increased abundance of Arsenic] which results in increased expression of CLUAP1 mRNA (PMID 39836092)
- [sodium arsenite results in increased abundance of Arsenic] which results in increased expression of CMAS mRNA (PMID 39836092)
- [sodium arsenate results in increased abundance of Arsenic] which results in increased expression of CMBL mRNA (PMID 32525701)
- [sodium arsenite results in increased abundance of Arsenic] which results in increased expression of CMC1 mRNA (PMID 39836092)
